RECON1: Biotin Metabolism
Organism: Homo sapiens
12 reactions and 2 genes.

- Biocyt c + H2O → Biotin + L-Lysine in the nucleus. Biotinidase (biotin), nuclear (EC 3.5.1.12), encoded by BTD.
- Biocyt c + H2O → Biotin + L-Lysine in the extracellular space. Biotinidase (biotin), extracellular (EC 3.5.1.12), encoded by BTD.
- Apocarboxlase (no lys residue) + L-Lysine → Apocarboxylase (Lys residue) + H2O + H+ in the cytosol. Apocarboxylase formation, no gene assigned.
- Apocarboxylase (Lys residue) + Biotinyl 5 AMP → AMP + Holocarboxylase (biotin covalent bound to Lys residue of apoC) + H+ in the cytosol. Holocarboxylase synthestase (biotin protein ligase), encoded by HLCS.
- Holocarboxylase (biotin covalent bound to Lys residue of apoC) + H2O → Apocarboxlase (no lys residue) + Biocyt c in the cytosol. Proteolysis of apoC-Lys-btn, no gene assigned.
- Biocyt c + H2O → Biotin + L-Lysine in the cytosol. Biotinidase (biotin) (EC 3.5.1.12), encoded by BTD.
- ATP + Biotin + H+ → Biotinyl 5 AMP + Diphosphate in the cytosol. Biotin acetyl CoA carboxylase ligase (EC 6.3.4.10, 6.2.1.11, 6.3.4.15, 6.3.4.11, 6.3.4.9), encoded by HLCS.
- Apocarboxlase (no lys residue) + L-Lysine → Apocarboxylase (Lys residue) + H2O + H+ in the mitochondria. Apocarboxylase formation, mitochondrial, no gene assigned.
- Apocarboxylase (Lys residue) + Biotinyl 5 AMP → AMP + Holocarboxylase (biotin covalent bound to Lys residue of apoC) + H+ in the mitochondria. Holocarboxylase synthestase (biotin protein ligase), mitochondrial, encoded by HLCS.
- Holocarboxylase (biotin covalent bound to Lys residue of apoC) + H2O → Apocarboxlase (no lys residue) + Biocyt c in the mitochondria. Proteolysis of apoC-Lys-btn, mitochondrial, no gene assigned.
- Biocyt c + H2O → Biotin + L-Lysine in the mitochondria. Biotinidase (biotin), mitochondrial (EC 3.5.1.12), encoded by BTD.
- ATP + Biotin + H+ → Biotinyl 5 AMP + Diphosphate in the mitochondria. Biotin-[acetyl-CoA-carboxylase] ligase, mitochondrial (EC 6.3.4.10, 6.2.1.11, 6.3.4.15, 6.3.4.11, 6.3.4.9), encoded by HLCS.

Genes: HLCS, BTD